CACNB3
Organism: Homo sapiens
Identifier: P54284
Protein name: Voltage-dependent L-type calcium channel subunit beta-3

Regulation collected from pathway and interaction resources:
1. Signalling regulators without a cited paper, each activates CACNB3: CNR1 [Wang]
2. Signalling regulators without a cited paper, each inhibits CACNB3: STX1A [Wang]
3. E2F4 (Transcription factor E2F4) regulates transcription of CACNB3 [HTRIdb; PMID 17531812]
4. Binding partners, no direction known: CACNA1A [HINT, Wang; PMID 38443561]; CACNA1B [HINT, HPRD, Wang; PMID 34234349, 12161429]; CACNA1C [HINT, HPRD, IntAct, Lit-BM-17, Wang; PMID 15170217, 18535142, 37207277, 37972591]; CACNA1D [HINT, Wang; PMID 35477996, 36417914]; CACNA1E [HINT, Wang; PMID 36446785]; CIAPIN1 [HINT, HuRI, IntAct; PMID 33961781, 32296183]; GEM [HuRI, IntAct; PMID 32296183]; SYT1 [HPRD, SPIKE; PMID 16525042, 17145710]

Intercellular roles and location: intracellular